Organism: Bos taurus
Type: enzyme
General function: Inorganic ion transport and metabolism

Associated metabolites:
Potassium

Protein: KCNK2 protein (gene KCNK2, UniProt Q0VCD1, BMDBP02604)